Regulon: YtrA regulon
Organism: Staphylococcus epidermidis ATCC 12228
Source: RegPrecise 3
Regulator type: Transcription factor
Regulation mode: repressor
Size: 5 genes in 1 operons
Method: comparative genomics reconstruction; positions are relative to the first gene's start codon
Biological process: Hypothetical ABC transporter
Regulator family: GntR/Others
Regulator locus tag: SE1625
Regulog: YtrA - Staphylococcaceae

Regulated operons:
- ytrA-ytrB-SA1746-SA1745-SA1744. Site: TGTATATATTATGTATATACA at -40 (score 7). Genes: ytrA (SE1625): transcription regulator GntR family; ytrB (SE1624): ABC transporter (ATP-binding protein); SA1746 (SE1623): putative membrane protein; SA1745 (SE1622): ABC transporter (ATP-binding protein); SA1744 (SE1621): putative membrane protein.
